The 14-3-3 protein (14-3-3) Family (TC 8.A.98)
==============================================

Transporter Classification Database family. Class 8: Accessory Factors Involved in Transport; subclass 8.A: Auxiliary transport proteins.

The 14-3-3 protein (14-3-3) Family The 14-3-3 proteins comprise a family of highly conserved, multifunctional proteins that are expressed in many tissues including the brain, especially during development. The seven human 14-3-3 isoforms make up approximately 1% of total soluble brain protein. These proteins play a role in cortical development, and regulate a number of neurodevelopmental processes. 14-3-3 isoforms play different roles in the development of the cortex and in human neurodevelopmental disorders (Cornell and Toyo-Oka 2017). The urea transporter, UT-A1 (TC# 1.A.28.1.3) is regulated by 14-3-3, which blocks its removal from the membrane (Klein and Sands 2016). TASK-1 (KCNK3; TC# 1.A.1.9.2) and TASK-3 (KCNK9; TC#1.A.1.19.11) K+ channels interact with 14-3-3 proteins, interactions that may influcence targetting of these channels to the plasma membrane (Kilisch et al. 2015).The Nedd4-2 ubiquitin ligase binds 14-3-3, blocking its interaction with Orai1 and thus its degradation (Lang et al. 2012). In fact, 14-3-3 proteins regulate several aspects of intracellular transport (Smith et al. 2011). Most interacting proteins, such as the two pore K+ channels, KCNK3 and KCNK9 (see above), have 14-3-3 motifs for binding to this protein (Mrowiec and Schwappach 2006). These proteins also regulate sucrose/glucose/fructose:H+ symporters of the SLC49 family (TC#2.A.2.4) (Vitavska et al. 2018).